Pathway figure: Proposed metabolic pathway for C4-dicarboxylic acid production by A
Paper: Overexpression of a C4-dicarboxylate transporter is the key for rerouting citric acid to C4-dicarboxylic acid production in Aspergillus carbonarius. Lei Yang, et al. Microb Cell Fact. 2017;16:43. PMC5348913, F1

Caption: Proposed metabolic pathway for C4-dicarboxylic acid production by A. carbonarius PYC, pyruvate carboxylase; MDH, malate dehydrogenase; FUM, fumarase; FRD, fumarate reductase; DCT, C4-dicarboxylate transporter; PDH, pyruvate dehydrogenase; CS, citrate synthase; SDH, succinate dehydrogenase and TCA cycle, tricarboxylic acid cycle
